Model for brassinosteroid (BR) signaling pathway in the absence and in the presence of BR
Versatile roles of brassinosteroid in plants in the context of its homoeostasis, signaling and crosstalks. Shivani Saini, et al. Front Plant Sci. 2015;6:950. PMC4631823, F1

Automatic matches of the figure's words to Homo sapiens gene names (unchecked): BAK1, BIN2, IWS1
